Organism: Homo sapiens

Steps in order:

Step 1: Pregnenolone + NAD+ => pregn-5-ene-3,20-dione + NADH + H+
Pregnenolone and NAD+ react to form pregn-5-ene-3,20-dione and NADH + H+. This reaction is catalyzed by the 3 beta-hydroxysteroid activity of 3-beta-hydroxysteroid dehydrogenase/isomerase (HSD3B) enzyme associated with the endoplasmic reticulum membrane. The active form of the enzyme is a homodimer. The enzyme occurs in two isoforms that are similar in their biochemical properties but differ in their tissue expression: type I (HSD3B1) is found in placenta and skin, while type II (HSD3B2) is found in the adrenal glands and gonads.
Equation: PREG + NAD => pregn-5-ene-3,20-dione + NADH + H+
Location: cytosol
Catalyst: 3-beta-HSD [endoplasmic reticulum membrane], 3-beta-hydroxy-Delta5-steroid dehydrogenase (NAD+) activity (EC 1.1.1.145)
Where:
  PREG = pregnenolone
  3-beta-HSD = any of HSD3B1 homodimer, HSD3B2 homodimer
  HSD3B1 homodimer = complex of 2 HSD3B1
  HSD3B2 homodimer = complex of 2 HSD3B2
References, PMID: 2770297, 12832414, 1944309, 2243100
Follows, from another pathway: Pregnenolone translocates from the mitochondrial matrix to the cytosol
Followed by: step 2

Step 2: Pregn-5-ene-3,20-dione isomerizes to progesterone
Pregn-5-ene-3,20-dione isomerizes to progesterone. This reaction is catalyzed by the isomerase activity of 3 beta-HSD, associated with the endoplasmic reticulum membrane. The active form of the enzyme is a homodimer. The enzyme occurs in two isoforms that are similar in their biochemical properties but differ in their tissue expression: type I (HSD3B1) is found in placenta and skin, while type II (HSD3B2) is found in the adrenal glands and gonads.
The hormone lutropin (LH) triggers ovulation and development of the corpus luteum, that in turn increases production of progesterone.
Equation: pregn-5-ene-3,20-dione => P4
Location: cytosol
Catalyst: 3-beta-HSD [endoplasmic reticulum membrane], steroid Delta-isomerase activity (EC 5.3.3.1)
Activated by: glyco-Lutropin [extracellular region]
Where:
  P4 = progesterone
  glyco-Lutropin = complex of LHB {glycosylated residue at 50}, CGA {glycosylated residue at 76, glycosylated residue at 102}
References, PMID: 2770297, 12832414, 1944309, 2243100
Followed by: step 3
Leads on, in another pathway, to: CYP17A1 17-hydroxylates P4 to 17aHPROG

Step 3: CYP21A2 21-hydroxylates PROG
Progesterone, NAPDH + H+, and O2 react to form 11-deoxycorticosterone, NADP+ and H2O. This reaction is catalyzed by CYP21A2 associated with the endoplasmic reticulum membrane.
Equation: NADPH + P4 + O2 + H+ => H2O + 11DCORST + NADP+
Location: cytosol
Catalyst: CYP21A2 [endoplasmic reticulum membrane], progesterone 21-hydroxylase activity
Where:
  11DCORST = 11-deoxycorticosterone
References, PMID: 3487786, 3038528
Followed by: step 4

Step 4: 11DCORST translocates from cytosol to mitochondrial matrix
11-deoxycorticosterone is synthesized in a reaction at the endoplasmic reticulum membrane and is further metabolized, ultimately to yield aldosterone, in reactions catalyzed by mitochondrial enzymes. The means by which 11-deoxycorticosterone translocates into the mitochondrial matrix, however, is unknown.
Equation: 11DCORST [cytosol] => 11DCORST [mitochondrial matrix]
References, PMID: 15583024
Followed by: step 5

Step 5: CYP11B2 oxidises 11DCORST to CORST
Cytochrome P450 11B2, mitochondrial (CYP11B2 aka aldosterone hydroxylase) is an enzyme necessary for aldosterone biosynthesis via corticosterone (CORST) and 18-hydroxycorticosterone (18HCORST). The 11-beta oxidation of 11-deoxycorticosterone (11DCORST) leads to corticosterone (CORST) and 18-hydroxylation of this leads to 18-hydroxycorticosterone (18HCORST). 18-oxidation of 18HCORST yields aldosterone.
Equation: 2 NADPH + O2 + 11DCORST + 2 H+ => H2O + 2 NADP+ + CORST
Location: mitochondrial matrix
Catalyst: CYP11B2 [mitochondrial inner membrane], steroid 11-beta-monooxygenase activity (EC 1.14.15.4)
Where:
  CORST = corticosterone
References, PMID: 1741400, 2592361
Followed by: step 6

Step 6: CYP11B2 18-hydroxylates CORST to 18HCORST
Corticosterone, NADPH + H+, and O2 react to form 18-hydroxycorticosterone, NADP+, and H2O. This reaction is catalyzed by CYP11B2 associated with the inner mitochondrial membrane.
Equation: 2 NADPH + O2 + 2 H+ + CORST => 18HCORST + 2 NADP+ + H2O
Location: mitochondrial matrix
Catalyst: CYP11B2 [mitochondrial inner membrane], steroid hydroxylase activity
Where:
  18HCORST = 18-hydroxycorticosterone
References, PMID: 2592361, 2256920
Followed by: step 7

Step 7: CYP11B2 oxidises 18HCORST to ALDO
18-Hydroxycorticosterone and NADPH + H+ react to form aldosterone, NADP+, and H2O. This reaction is catalyzed by CYP11B2 associated with the inner mitochondrial membrane.
Equation: 2 NADPH + 18HCORST + O2 + 2 H+ => 2 NADP+ + 2 H2O + ALDO
Location: mitochondrial matrix
Catalyst: CYP11B2 [mitochondrial inner membrane], steroid hydroxylase activity
Where:
  ALDO = aldosterone
References, PMID: 2592361, 2256920

Members (6): CGA, CYP11B2, CYP21A2, HSD3B1, HSD3B2, LHB

Name of the pathway: Mineralocorticoid biosynthesis
Reactome R-HSA-193993; GO: mineralocorticoid biosynthetic process (GO:0006705)

Part of: Metabolism of steroid hormones

Aldosterone, the major human mineralocorticoid, is synthesized in the zona glomerulosa of the adrenal cortex from pregnenolone. Pregnenolone is converted to progesterone in two reactions, both catalyzed by 3-beta-hydroxysteroid dehydrogenase/isomerase. Progesterone is hydroxylated by CYP21A2 to form deoxycorticosterone, which in turn is converted to aldosterone in a three-reaction sequence catalyzed by CYP11B2 (Payne and Hales 2004).
References, PMID: 15583024